EC 3.6.1.30: m7G(5')pppN diphosphatase (BRENDA)
Class: Hydrolases > Acting on acid anhydrides > In phosphorus-containing anhydrides
deleted, Now covered by EC 3.6.1.59 [m7GpppX diphosphatase] and EC 3.6.1.62 [m7GpppN-mRNA hydrolase]